Drug: Lefetamine hydrochloride (JAN)
KEGG drug D01411

Properties
- Formula: C16H20N. Cl
- Exact mass: 261.1284
- Mol weight: 261.79

Efficacy
- Analgesic, Psychostimulant

Classification
- Narcotics and psychotropics in Japan [br08308.html] > Psychotropics by Cabinet order Article 3 (78 substances)

Cross-references
- CAS: 14148-99-3
- PubChem: 7848474
- LigandBox: D01411
- NIKKAJI: J473.000C
